RHEA:14353: 3-dehydro-L-gulonate-6-phosphate decarboxylase

Enzyme classification: EC 4.1.1.85, 3-dehydro-L-gulonate-6-phosphate decarboxylase
Equation: 3-dehydro-L-gulonate 6-phosphate + H(+) = L-xylulose 5-phosphate + CO2
Participants:
- 3-dehydro-L-gulonate 6-phosphate: CHEBI:58774; formula C6H8O10P, charge -3; SMILES O=C([O-])[C@@H](O)C(=O)[C@H](O)[C@@H](O)COP(=O)([O-])[O-]
- H(+) [hydron]: CHEBI:15378; formula H, charge 1; SMILES [H+]
- L-xylulose 5-phosphate [L-xylulose 5-phosphate(2−)]: CHEBI:57829; formula C5H9O8P, charge -2; SMILES O=C(CO)[C@H](O)[C@@H](O)COP(=O)([O-])[O-]
- CO2 [carbon dioxide]: CHEBI:16526; formula CO2, charge 0; SMILES O=C=O
Reaction SMILES (left to right): O=C([O-])[C@@H](O)C(=O)[C@H](O)[C@@H](O)COP(=O)([O-])[O-].[H+]>>O=C(CO)[C@H](O)[C@@H](O)COP(=O)([O-])[O-].O=C=O
Status: approved, chemically balanced.
Gene Ontology function: GO:0033982 3-dehydro-L-gulonate-6-phosphate decarboxylase activity
Cross-references: M-CSA M0236; EcoCyc RXN0-705; MetaCyc RXN0-705; KEGG R07125

Enzymes curated in Swiss-Prot (42 proteins, 41 organisms):
- Escherichia coli (strain K12): sgbH, 3-keto-L-gulonate-6-phosphate decarboxylase SgbH (P37678; physiological direction left-to-right; experimental; PMID:11741871); ulaD, 3-keto-L-gulonate-6-phosphate decarboxylase UlaD (P39304; physiological direction left-to-right; experimental; PMID:11741871)
- Escherichia coli (strain 55989 / EAEC): ulaD, 3-keto-L-gulonate-6-phosphate decarboxylase UlaD (B7LCQ5; by sequence model)
- Escherichia coli (strain ATCC 8739 / DSM 1576 / NBRC 3972 / NCIMB 8545 / WDCM 00012 / Crooks): ulaD, 3-keto-L-gulonate-6-phosphate decarboxylase UlaD (B1IT10; by sequence model)
- Escherichia coli (strain K12 / DH10B): ulaD, 3-keto-L-gulonate-6-phosphate decarboxylase UlaD (B1XDU7; by sequence model)
- Escherichia coli (strain K12 / MC4100 / BW2952): ulaD, 3-keto-L-gulonate-6-phosphate decarboxylase UlaD (C4ZR73; by sequence model)
- Escherichia coli (strain SE11): ulaD, 3-keto-L-gulonate-6-phosphate decarboxylase UlaD (B6I2A1; by sequence model)
- Escherichia coli (strain SMS-3-5 / SECEC): ulaD, 3-keto-L-gulonate-6-phosphate decarboxylase UlaD (B1LQL6; by sequence model)
- Escherichia coli O127:H6 (strain E2348/69 / EPEC): ulaD, 3-keto-L-gulonate-6-phosphate decarboxylase UlaD (B7UQK5; by sequence model)
- Escherichia coli O139:H28 (strain E24377A / ETEC): ulaD, 3-keto-L-gulonate-6-phosphate decarboxylase UlaD (A7ZV66; by sequence model)
- Escherichia coli O157:H7: ulaD, 3-keto-L-gulonate-6-phosphate decarboxylase UlaD (Q8XDI7; by sequence model)
- Escherichia coli O157:H7 (strain EC4115 / EHEC): ulaD, 3-keto-L-gulonate-6-phosphate decarboxylase UlaD (B5Z2K2; by sequence model)
- Escherichia coli O17:K52:H18 (strain UMN026 / ExPEC): ulaD, 3-keto-L-gulonate-6-phosphate decarboxylase UlaD (B7NGD0; by sequence model)
- Escherichia coli O45:K1 (strain S88 / ExPEC): ulaD, 3-keto-L-gulonate-6-phosphate decarboxylase UlaD (B7MLK1; by sequence model)
- Escherichia coli O6:H1 (strain CFT073 / ATCC 700928 / UPEC): ulaD, 3-keto-L-gulonate-6-phosphate decarboxylase UlaD (Q8FAI9; by sequence model)
- Escherichia coli O6:K15:H31 (strain 536 / UPEC): ulaD, 3-keto-L-gulonate-6-phosphate decarboxylase UlaD (Q0T9J7; by sequence model)
- Escherichia coli O7:K1 (strain IAI39 / ExPEC): ulaD, 3-keto-L-gulonate-6-phosphate decarboxylase UlaD (B7NTQ2; by sequence model)
- Escherichia coli O8 (strain IAI1): ulaD, 3-keto-L-gulonate-6-phosphate decarboxylase UlaD (B7M8V6; by sequence model)
- Escherichia coli O81 (strain ED1a): ulaD, 3-keto-L-gulonate-6-phosphate decarboxylase UlaD (B7MT10; by sequence model)
- Escherichia coli O9:H4 (strain HS): ulaD, 3-keto-L-gulonate-6-phosphate decarboxylase UlaD (A8A7U2; by sequence model)
- Escherichia fergusonii (strain ATCC 35469 / DSM 13698 / CCUG 18766 / IAM 14443 / JCM 21226 / LMG 7866 / NBRC 102419 / NCTC 12128 / CDC 0568-73): ulaD, 3-keto-L-gulonate-6-phosphate decarboxylase UlaD (B7LLX8; by sequence model)
- Haemophilus influenzae (strain ATCC 51907 / DSM 11121 / KW20 / Rd): sgbH, Probable 3-keto-L-gulonate-6-phosphate decarboxylase (P44988)
- Mycoplasmoides pneumoniae (strain ATCC 29342 / M129 / Subtype 1) (Mycoplasma pneumoniae): ulaD, Probable 3-keto-L-gulonate-6-phosphate decarboxylase (P75293)
- Salmonella agona (strain SL483): ulaD, 3-keto-L-gulonate-6-phosphate decarboxylase UlaD (B5F3B2; by sequence model)
- Salmonella choleraesuis (strain SC-B67): ulaD, 3-keto-L-gulonate-6-phosphate decarboxylase UlaD (Q57GJ6; by sequence model)
- Salmonella dublin (strain CT_02021853): ulaD, 3-keto-L-gulonate-6-phosphate decarboxylase UlaD (B5FS97; by sequence model)
- Salmonella enteritidis PT4 (strain P125109): ulaD, 3-keto-L-gulonate-6-phosphate decarboxylase UlaD (B5R0R3; by sequence model)
- Salmonella gallinarum (strain 287/91 / NCTC 13346): ulaD, 3-keto-L-gulonate-6-phosphate decarboxylase UlaD (B5R9E3; by sequence model)
- Salmonella heidelberg (strain SL476): ulaD, 3-keto-L-gulonate-6-phosphate decarboxylase UlaD (B4TFD0; by sequence model)
- Salmonella newport (strain SL254): ulaD, 3-keto-L-gulonate-6-phosphate decarboxylase UlaD (B4T3E7; by sequence model)
- Salmonella paratyphi A (strain AKU_12601): ulaD, 3-keto-L-gulonate-6-phosphate decarboxylase UlaD (B5BKK4; by sequence model)
- Salmonella paratyphi A (strain ATCC 9150 / SARB42): ulaD, 3-keto-L-gulonate-6-phosphate decarboxylase UlaD (Q5PJ63; by sequence model)
- Salmonella paratyphi B (strain ATCC BAA-1250 / SPB7): ulaD, 3-keto-L-gulonate-6-phosphate decarboxylase UlaD (A9N512; by sequence model)
- Salmonella schwarzengrund (strain CVM19633): ulaD, 3-keto-L-gulonate-6-phosphate decarboxylase UlaD (B4TT28; by sequence model)
- Salmonella typhi: ulaD, 3-keto-L-gulonate-6-phosphate decarboxylase UlaD (Q8Z169; by sequence model)
- Salmonella typhimurium (strain LT2 / SGSC1412 / ATCC 700720): ulaD, 3-keto-L-gulonate-6-phosphate decarboxylase UlaD (Q8ZK87; by sequence model)
- Shigella boydii serotype 18 (strain CDC 3083-94 / BS512): ulaD, 3-keto-L-gulonate-6-phosphate decarboxylase UlaD (B2TY68; by sequence model)
- Shigella boydii serotype 4 (strain Sb227): ulaD, 3-keto-L-gulonate-6-phosphate decarboxylase UlaD (Q31TC7; by sequence model)
- Shigella dysenteriae serotype 1 (strain Sd197): ulaD, 3-keto-L-gulonate-6-phosphate decarboxylase UlaD (Q328K1; by sequence model)
- Shigella flexneri: ulaD, 3-keto-L-gulonate-6-phosphate decarboxylase UlaD (Q83P27; by sequence model)
- Shigella flexneri serotype 5b (strain 8401): ulaD, 3-keto-L-gulonate-6-phosphate decarboxylase UlaD (Q0SX89; by sequence model)
- Shigella sonnei (strain Ss046): ulaD, 3-keto-L-gulonate-6-phosphate decarboxylase UlaD (Q3YUF2; by sequence model)

Literature: PMID:14567674, PMID:15157077, PMID:15157078, PMID:11900527
